1-deoxy-D-xylulose 5-phosphate biosynthesis in Bacillus thuringiensis subsp. konkukian (strain 97-27)

Class: Metabolic intermediate biosynthesis

Sub-pathway: 1-deoxy-D-xylulose 5-phosphate from D-glyceraldehyde 3-phosphate and pyruvate
Step 1 of 1: 1-deoxy-D-xylulose-5-phosphate synthase, gene dxs (BT9727_3919), UniProt Q6HDY8, EC 2.2.1.7
  D-glyceraldehyde 3-phosphate + pyruvate + H(+) = 1-deoxy-D-xylulose 5-phosphate + CO2 [RHEA:12605]
  Cofactors: Mg(2+), thiamine diphosphate
  Evidence for the pathway: by sequence model
